hsa-miR-629-5p
Organism: Homo sapiens
Identifier: MIMAT0004810

Regulation collected from pathway and interaction resources:
1. STAT3 (Signal transducer and activator of transcription 3) induces transcription of hsa-miR-629-5p [TransmiR; PMID 22153071]